Caption: The mechanisms of DNA methylation and demethylation processes. SAM is a methyl donor in the DNMT-catalyzed methylation reactions of cytosine (Cyt) to 5mC. TET proteins catalyze the multi-stage process of 5-methylcytosine oxidation to 5hmC, 5fC, and 5caC. Furthermore, 5mC and 5hmC may be transformed into thymine (Thy) and 5hmU in deamination process, respectively. These misincorporations are recognized and replaced with cytosine by BER pathway and glycosylases, i.e., TDG and SMUG1. The other products of 5mC oxidation process, 5fC and 5caC undergo BER as well. 5mC, 5-methylcytosine; 5hmC, 5-hydroxymethylcytosine; 5hmU, 5-hydroxymethyluracil; 5fC, 5-formylcytosine; 5caC, 5-carboxylcytosine; AID, activation-induced deaminase; APOBEC, DNA dC->dU-editing enzyme APOBEC; BER, base excision repair pathway; Cyt, cytosine; DNMT, DNA methyltransferase; SAH, S-adenosyl-L-homocysteine; SAM, S-adenosyl-L-methionine; SMUG1, Single-strand selective monofunctional uracil DNA glycosylase; Thy, thymine; TET, Methylcytosine dioxygenase TET; TDG, G/T mismatch-specific thymine DNA glycosylase.
Paper: Curcumin from Turmeric Rhizome: A Potential Modulator of DNA Methylation Machinery in Breast Cancer Inhibition. Krystyna Fabianowska-Majewska, et al. Nutrients. 2021 Feb;13(2):332. PMC7910847, F1
Pathway figure: Mechanisms of DNA methylation and demethylation processes
